MNXR161662: Phospholipid: diacylglycerol acyltransferase (14:0/20:5(5Z,8Z,11Z,14Z,17Z)/16:1(9Z))

Reaction: 1,2-Diacyl-sn-glycerol(14:0/20:5(5Z,8Z,11Z,14Z,17Z)) (MNXM1091508) + Phosphatidylcholine(16:1(9Z)/16:1(9Z)) (MNXM1093732) = 1-16:1(9Z)-2-lysophosphatidylcholine (MNXM1091650) + Triacylglycerol (14:0/20:5(5Z,8Z,11Z,14Z,17Z)/16:1(9Z)) (MNXM1094164)
Not balanced or not checked.
Compounds:
- 1,2-Diacyl-sn-glycerol(14:0/20:5(5Z,8Z,11Z,14Z,17Z)) (MNXM1091508; biggM:12dgr140205n3)
- Phosphatidylcholine(16:1(9Z)/16:1(9Z)) (MNXM1093732; biggM:pc161)
- 1-16:1(9Z)-2-lysophosphatidylcholine (MNXM1091650; biggM:1agpc161)
- Triacylglycerol (14:0/20:5(5Z,8Z,11Z,14Z,17Z)/16:1(9Z)) (MNXM1094164; biggM:tag140205n31619Z)

The same reaction in each source database:
- BiGG PLDAGAT_MYRS_EPA_HDE_PC_3_c (Phospholipid: diacylglycerol acyltransferase (14:0/20:5(5Z,8Z,11Z,14Z,17Z)/16:1(9Z))): 1-16:1(9Z)-2-lysophosphatidylcholine + Triacylglycerol (14:0/20:5(5Z,8Z,11Z,14Z,17Z)/16:1(9Z)) = 1,2-Diacyl-sn-glycerol(14:0/20:5(5Z,8Z,11Z,14Z,17Z)) + Phosphatidylcholine(16:1(9Z)/16:1(9Z))
